xylan degradation locus of uncultured bacterium (PUL0346)
=========================================================

Experimentally studied polysaccharide utilization locus (dbCAN-PUL).
Substrate: xylan
Direction: degradation
Organism: uncultured bacterium
Genome: HE717017.1, 1-22889
Loci: CCG34969.1-CCG34983.1
Evidence: gene deletion mutant and growth assay
PMID: 24066026+27573446
CAZyme families: GH10,GH16_3,GH43_1,GH43_12|CBM91,GH43_29
Paper: Functional characterization of a gene locus from an uncultured gut Bacteroides conferring xylo-oligosaccharides utilization to Escherichia coli. 27573446, Mol Microbiol. 2016 Nov;102(4):579-592. doi: 10.1111/mmi.13480. Epub 2016 Sep 14.

In prominent gut Bacteroides strains, sophisticated strategies have been evolved to achieve the complete degradation of dietary polysaccharides such as xylan, which is one of the major components of the plant cell wall. Polysaccharide Utilization Loci (PULs) consist of gene clusters encoding different proteins with a vast arsenal of functions, including carbohydrate binding, transport and hydrolysis. Transport is often attributed to TonB-dependent transporters, although major facilitator superfamily (MFS) transporters have also been identified in some PULs. However, until now, few of these transporters have been biochemically characterized. Here, we targeted a PUL-like system from an uncultivated Bacteroides species that is highly prevalent in the human gut metagenome. It encodes three glycoside-hydrolases specific for xylo-oligosaccharides, a SusC/SusD tandem homolog and a MFS transporter. We combined PUL rational engineering, metabolic and transcriptional analysis in Escherichia coli to functionally characterize this genomic locus. We demonstrated that the SusC and the MFS transporters are specific for internalization of linear xylo-oligosaccharides of polymerization degree up to 3 and 4 respectively. These results were strengthened by the study of growth dynamics and transcriptional analyses in response to XOS induction of the PUL in the native strain, Bacteroides vulgatus.

Genes in order:

CCG34969.1, 1-475 (-): CAZyme, GH43_29
CCG34970.1, 842-4768 (+): transcription factor, HTH_AraC,HTH_AraC,DBD-SUPERFAMILY + 0036286,DBD-SUPERFAMILY + 0035607
CCG34971.1, 5360-5659 (+): transposase IS4 family
CCG34972.1, 5936-6361 (+): transposase IS4 family
CCG34973.1, 6917-7675 (-): transposase
CCG34974.1, 7679-7834 (-): transposase
CCG34975.1, 8465-10405 (-): RagB SusD domain containing protein
CCG34976.1, 10414-13401 (-): transporter, TC 1.B.14.6.1
CCG34977.1, 13527-15263 (-): CAZyme, GH43_12 + CBM91
CCG34978.1, 15613-16584 (-): CAZyme, GH43_1
CCG34979.1, 16597-17718 (-): CAZyme, GH10
CCG34980.1, 17931-18896 (+): transposase
CCG34981.1, 19067-20560 (-): transporter, TC 2.A.2.3.4
CCG34982.1, 21460-21768 (-): IS3 element transposase
CCG34983.1, 22149-22889 (-): CAZyme, GH16_3